Enzyme: acetylglutamate kinase
EC 2.7.2.8
Class: Transferases > Transferring phosphorus-containing groups > Phosphotransferases with a carboxy group as acceptor
Systematic name: ATP:N-acetyl-L-glutamate 5-phosphotransferase
Also called: N-acetylglutamate 5-phosphotransferase; acetylglutamate phosphokinase; N-acetylglutamate phosphokinase; N-acetylglutamate kinase; N-acetylglutamic 5-phosphotransferase

[Reaction]
- ATP + N-acetyl-L-glutamate = ADP + N-acetyl-L-glutamyl 5-phosphate

[Reactions in KEGG]
- ATP + N-Acetyl-L-glutamate <=> ADP + N-Acetyl-L-glutamate 5-phosphate (R02649)

[Substrates]
- ATP; N-acetyl-L-glutamate

[Products]
- ADP; N-acetyl-L-glutamyl 5-phosphate

[Pathways]
- Arginine biosynthesis (map00220)
- Metabolic pathways (map01100)
- Biosynthesis of secondary metabolites (map01110)

[Orthologs]
- N-acetyl-gamma-glutamyl-phosphate reductase / acetylglutamate kinase (ARG56, K12659): budding yeast ARG56
- bifunctional N-acetylglutamate synthase/kinase (K22478)
- acetylglutamate kinase (argB, K00930): Arabidopsis NAGK; E. coli argB

[History]
- EC 2.7.2.8 created 1972

[References]
- BAICH A and VOGEL HJ. N-Acetyl-gamma-Ilutamokinase and N-acetylglutamic gamma-semialdehyde dehydrogenase: repressible enzymes of arginine synthesis in Escherichia coli. Biochem Biophys Res Commun 7:491-6 (1962) PMID:13863980
- Farago A and Denes G. Mechanism of arginine biosynthesis in Chlamydomonas reinhardti. II. Purification and properties of N-acetylglutamate 5-phosphotransferase, the allosteric enzyme of the pathway. Biochim Biophys Acta 136:6-18 (1967) PMID:6040410
- Vogel HJ and McLellan WL. N-Acetyl-gamma-glutamokinase (Escherichia coli). Methods Enzymol 17A:251-255 (1970)
